AcnR regulon
Corynebacterium urealyticum DSM 7109, RegPrecise 3

Biological process: Tricarboxylic acid cycle
Effector: Citrate
Regulator family: TetR
Regulator locus tag: cur_1020
Regulog: AcnR - Corynebacteriaceae
Regulator type: Transcription factor
Regulation mode: repressor
Size: 2 genes in 1 operons
Method: comparative genomics reconstruction; positions are relative to the first gene's start codon

Regulated operons:
- acnA-acnR. Site: GCGAATTTCTGTACGG at -191 (score 4.2). Genes: acnA (cur_1021): Aconitate hydratase (EC 4.2.1.3); acnR (cur_1020): Aconitase gene transcriptional regulator AcnR, TetR family.
